Thermodynamics of the reactions of adenosine deaminase (EC 3.5.4.4), NIST TECRDB

adenosine(aq) + H2O(l) = inosine(aq) + ammonia(aq)
  Larson J.W.; Tewari Y.B.; Goldberg R.N.; J. Chem. Thermodyn. 25 73 (1993). Method: calorimetry.
  - T 298.15 K, pH 7.19, rating A
  - T 298.15 K, pH 7.38, rating A
  - T 298.15 K, pH 8.83, rating A
  - T 298.15 K, pH 7.86, rating A
  - T 298.15 K, pH 7.09, rating A
  - T 304.55 K, pH 7.97, rating A
  - T 298.15 K, pH 7.47, rating A
  - T 310.15 K, pH 7.84, rating A
  - T 298.15 K, pH 8.17, rating A
  - T 298.15 K, pH 7.49, rating A
adenosine(aq) + H2O(l) = inosine(aq) + ammonia(aq)
  Wolfenden R.; J. Biol. Chem.; 242 4711 (1967). Method: radioactivity. Buffer: ammonia + HCl.
  - K' 8333, T 298.15 K, pH 6.53, rating B
  - K' 1175, T 298.15 K, pH 7.5, rating B
  - K' 255, T 298.15 K, pH 8.52, rating B
  - K' 302, T 298.15 K, pH 9.71, rating B
  - K' 908, T 298.15 K, pH 10.18, rating B
  - K' 267, T 298.15 K, pH 9.16, rating B
  - K' 242, T 298.15 K, pH 9.16, rating B
  - K' 2231, T 298.15 K, pH 6.5, rating B
  - K' 1321, T 298.15 K, pH 9.32, rating B
  - K' 352, T 298.15 K, pH 9.13, rating B
  - K' 212, T 298.15 K, pH 8.88, rating B
  - K' 191, T 298.15 K, pH 9.23, rating B
  - K' 345, T 298.15 K, pH 9.16, rating B
  - K' 587, T 298.15 K, pH 8.12, rating B
  - K' 318, T 298.15 K, pH 9.16, rating B